a ganglioside GD1b + UDP-alpha-D-galactose = a ganglioside Gal-GD1b + UDP + H(+)
Rhea reaction RHEA:79739

Left side:
- a ganglioside GD1b [β-D-galactosyl-(1→3)-N-acetyl-β-D-galactosaminyl-(1→4)-[α-N-acetylneuraminosyl-(2→8)-α-N-acetylneuraminosyl-(2→3)]-β-D-galactosyl-(1→4)-β-D-glucosyl-(1↔1')-ceramide(2−)]: CHEBI:82939; formula C52H82N4O39R2, charge -2; SMILES *C(=O)N[C@@H](CO[C@@H]1O[C@H](CO)[C@@H](O[C@@H]2O[C@H](CO)[C@H](O[C@@H]3O[C@H](CO)[C@H](O)[C@H](O[C@@H]4O[C@H](CO)[C@H](O)[C@H](O)[C@H]4O)[C@H]3NC(C)=O)[C@H](O[C@]3(C(=O)[O-])C[C@H](O)[C@@H](NC(C)=O)[C@H]([C@H](O)[C@@H](CO)O[C@]4(C(=O)[O-])C[C@H](O)[C@@H](NC(C)=O)[C@H]([C@H](O)[C@H](O)CO)O4)O3)[C@H]2O)[C@H](O)[C@H]1O)[C@@H](*)O
- UDP-alpha-D-galactose [UDP-α-D-galactose(2−)]: CHEBI:66914; formula C15H22N2O17P2, charge -2; SMILES O=c1ccn([C@@H]2O[C@H](COP(=O)([O-])OP(=O)([O-])O[C@H]3O[C@H](CO)[C@H](O)[C@H](O)[C@H]3O)[C@@H](O)[C@H]2O)c(=O)[nH]1
Right side:
- a ganglioside Gal-GD1b [α-D-galactosyl-(1→3)-β-D-galactosyl-(1→3)-N-acetyl-β-D-galactosaminyl-(1→4)-[N-acetyl-α-neuraminosyl-(2→8)-N-acetyl-α-neuraminosyl-(2→3)]-β-D-galactosyl-(1→4)-β-D-glucosyl-(1↔1')-ceramide(2−)]: CHEBI:141776; formula C58H92N4O44R2, charge -2; SMILES [1*][C@@H](O)[C@H](CO[C@@H]1O[C@H](CO)[C@@H](O[C@@H]2O[C@H](CO)[C@H](O[C@@H]3O[C@H](CO)[C@H](O)[C@H](O[C@@H]4O[C@H](CO)[C@H](O)[C@H](O[C@H]5O[C@H](CO)[C@H](O)[C@H](O)[C@H]5O)[C@H]4O)[C@H]3NC(C)=O)[C@H](O[C@]3(C(=O)[O-])C[C@H](O)[C@@H](NC(C)=O)[C@H]([C@H](O)[C@@H](CO)O[C@]4(C(=O)[O-])C[C@H](O)[C@@H](NC(C)=O)[C@H]([C@H](O)[C@H](O)CO)O4)O3)[C@H]2O)[C@H](O)[C@H]1O)NC([2*])=O
- UDP [UDP(3−)]: CHEBI:58223; formula C9H11N2O12P2, charge -3; SMILES O=c1ccn([C@@H]2O[C@H](COP(=O)([O-])OP(=O)([O-])[O-])[C@@H](O)[C@H]2O)c(=O)[nH]1
- H(+) [hydron]: CHEBI:15378; formula H, charge 1; SMILES [H+]
Reaction SMILES (left to right): *C(=O)N[C@@H](CO[C@@H]1O[C@H](CO)[C@@H](O[C@@H]2O[C@H](CO)[C@H](O[C@@H]3O[C@H](CO)[C@H](O)[C@H](O[C@@H]4O[C@H](CO)[C@H](O)[C@H](O)[C@H]4O)[C@H]3NC(C)=O)[C@H](O[C@]3(C(=O)[O-])C[C@H](O)[C@@H](NC(C)=O)[C@]([H])([C@H](O)[C@@H](CO)O[C@]4(C(=O)[O-])C[C@H](O)[C@@H](NC(C)=O)[C@]([H])([C@H](O)[C@H](O)CO)O4)O3)[C@H]2O)[C@H](O)[C@H]1O)[C@@H](*)O.O=C1C=CN([C@@H]2O[C@H](COP(=O)([O-])OP(=O)([O-])O[C@H]3O[C@H](CO)[C@H](O)[C@H](O)[C@H]3O)[C@@H](O)[C@H]2O)C(=O)N1>>[1*][C@@H](O)[C@H](CO[C@@H]1O[C@H](CO)[C@@H](O[C@@H]2O[C@H](CO)[C@H](O[C@@H]3O[C@H](CO)[C@H](O)[C@H](O[C@@H]4O[C@H](CO)[C@H](O)[C@H](O[C@H]5O[C@H](CO)[C@H](O)[C@H](O)[C@H]5O)[C@H]4O)[C@H]3NC(C)=O)[C@H](O[C@]3(C(=O)[O-])C[C@H](O)[C@@H](NC(C)=O)[C@]([H])([C@H](O)[C@@H](CO)O[C@]4(C(=O)[O-])C[C@H](O)[C@@H](NC(C)=O)[C@]([H])([C@H](O)[C@H](O)CO)O4)O3)[C@H]2O)[C@H](O)[C@H]1O)NC([2*])=O.O=C1C=CN([C@@H]2O[C@H](COP(=O)([O-])OP(=O)([O-])[O-])[C@@H](O)[C@H]2O)C(=O)N1.[H+]
Status: preliminary, chemically balanced.
Comment: Both compounds have been experimentally shown but not their conversion. Based on the alpha-1,3 galactosyltransferase catalytic activity of enzymes such as A3GALT2 (U3KPV4) we infer this reaction takes place
General form of 1 reaction(s):
- a ganglioside GD1b (d18:1(4E)) + UDP-alpha-D-galactose = a ganglioside Gal-GD1b (d18:1(4E)) + UDP + H(+) (RHEA:79743)
